Curated chemical-gene interactions, Comparative Toxicogenomics Database
Organism: Felis catus

The compound results in decreased activity of protein:
- BCHE (PMID 4631366)

Compound: Isoflurophate (MeSH D007531)
